Akr1c3, aldo-keto reductase family 1, member C3 (Rattus norvegicus)
============================================================

Lipid-related gene in the LIPID MAPS Proteome Database (LMP012949). Gene ID 171516. UniProt P51652.

Synonyms: Akr1c18;
Map Location: 17q12.3
EC Number: 1.1.-.-
Summary: catalyses the convariant of progesterone into 20 alpha-dihydroprogesterone (20 alpha-OHP); activity is regulated by prolactin [RGD, Feb 2006]
Catalytic Activity: 17-alpha,20-alpha-dihydroxypregn-4-en-3-one + NAD(P)(+) = 17-alpha-hydroxyprogesterone + NAD(P)H.
Function: Catalyzes the conversion of progesterone into 20-alpha- dihydroprogesterone (20 alpha-OHP).
Induction: Repressed by prolactin.
Ptm: The N-terminus is blocked.
Similarity: Belongs to the aldo/keto reductase family
Subcellular Location: Cytoplasm.
Subunit: Monomer.
Tissue Specificity: Corpus luteum (large luteal cells).
KEGG pathways: Steroid hormone biosynthesis
Reactome pathways: Arachidonic acid metabolism; Bile acid and bile salt metabolism; Disease; Diseases associated with visual transduction; Metabolism; Metabolism of lipids and lipoproteins; Retinoid metabolism and transport; Signal Transduction; Synthesis of bile acids and bile salts; Synthesis of bile acids and bile salts via 24-hydroxycholesterol; Synthesis of bile acids and bile salts via 27-hydroxycholesterol; Synthesis of bile acids and bile salts via 7alpha-hydroxycholesterol; Synthesis of Prostaglandins (PG) and Thromboxanes (TX); Visual phototransduction
GO function: 17-alpha,20-alpha-dihydroxypregn-4-en-3-one dehydrogenase activity (IDA)
GO process: parturition (IEA); progesterone catabolic process (IEA); progesterone metabolic process (IDA); regulation of steroid biosynthetic process (IDA)
GO component: cytosol (IDA)
Domains: Aldo/keto reductase; Aldo/keto reductase subgroup; Aldo/keto reductase, conserved site; NADP-dependent oxidoreductase domain